MNXR196723: reaction in the MetaNetX namespace

Reaction: (4S)-2-acetyl-3,4,8,10,11,12-hexahydroxy-1,4-dihydrotetracen-1-one + H(+) + a holo acp domain within a [polyketide synthase] = (2S)-2-hydroxy-2-[4,5,7,10-tetrahydroxy-3-(3-oxobutanoyl)anthracen-2-yl]acetyl-[PKS-acp]
Mass and charge balanced.

The same reaction in each source database:
- MetaCyc RXN-13388: (2S)-2-hydroxy-2-[4,5,7,10-tetrahydroxy-3-(3-oxobutanoyl)anthracen-2-yl]acetyl-[PKS-acp] => (4S)-2-acetyl-3,4,8,10,11,12-hexahydroxy-1,4-dihydrotetracen-1-one + a holo acp domain within a [polyketide synthase] + H+
